INO80E: pathway-derived functional interactions
Reactome functional interaction network. Organism: Homo sapiens.

- INO80E acts on [activation] CETN2, COPS2, COPS3, COPS4, COPS5, COPS6, COPS7A, COPS7B, COPS8, CUL4A, CUL4B, DDB1, DDB2, GPS1, RAD23B, RBX1, XPC.
- INO80E is functionally linked, without direction, to [same complex, shared input] UCHL5.
- INO80E is functionally linked, without direction, to [same complex] ACTB, ACTL6A, ACTR5, ACTR8, INO80, INO80B, INO80C, INO80D, MCRS1, NFRKB, RUVBL1, TFPT, YY1.